Kinetic measurements of one enzymatic reaction
Vitis labrusca: methanol O-anthraniloyltransferase (EC 2.3.1.232), AMAT (Q3ZPN4). Source: The biosynthesis and regulation of biosynthesis of Concord grape fruit esters, including 'foxy' methylanthranilate (PMID 16262710).
  - forward direction; tissue mesocarp; rate law Michaelis-Menten; recombinant; pH 7.5, 23 °C; Km(Anthraniloyl-CoA) 4.78e-06 M, concentration(Methanol) 0.001 M, kcat/Km(Anthraniloyl-CoA) 2.07e+09 M^-1 s^-1, concentration(Anthraniloyl-CoA) 1e-05 M, kcat 0.01 s^-1
  - forward direction; tissue mesocarp; rate law Michaelis-Menten; recombinant; pH 7.5, 23 °C; kcat/Km(Methanol) 1.8e+08 M^-1 s^-1, concentration(Methanol) 1e-05 M, kcat 0.0058 s^-1, concentration(Anthraniloyl-CoA) 0.001 M, Km(Methanol) 3.18e-05 M
  - forward direction; tissue mesocarp; rate law Michaelis-Menten; pH 7.5, 23 °C; kcat 0.0035 s^-1, Km(Methanol) 1.497e-05 M, concentration(Methanol) 0.001 M, kcat/Km(Methanol) 2.4e+08 M^-1 s^-1, concentration(Anthraniloyl-CoA) 1e-05 M
  - forward direction; tissue mesocarp; rate law Michaelis-Menten; pH 7.5, 23 °C; kcat 0.022 s^-1, Km(Anthraniloyl-CoA) 2.51e-06 M, concentration(Methanol) 0.001 M, concentration(Anthraniloyl-CoA) 1e-05 M, kcat/Km(Anthraniloyl-CoA) 8.9e+09 M^-1 s^-1

Reaction: Methanol + Anthraniloyl-CoA <-> Coenzyme A + O-Methylanthranilate (SABIO-RK)
KEGG Reaction: R10681
MetaNetX Reaction: MNXR114001
Rhea Reaction: 37659 37660 37661 37662
MetaCyc Reaction: RXN-14835